Reaction: (2Z)-2-hydroxypenta-2,4-dienoate (MNXM1364412) + CO2 (MNXM13) = H(+) (MNXM1) + (3E)-2-oxohex-3-enedioate (MNXM739652)
Mass and charge balanced.
Compounds:
- (2Z)-2-hydroxypenta-2,4-dienoate (MNXM1364412; chebi:67152), C5H5O3, charge -1, SMILES C=C/C=C(\O)C(=O)[O-]
- CO2 (MNXM13; chebi:16526), CO2, charge 0, SMILES O=C=O
- H(+) (MNXM1; mnx:PROTON), H, charge 1, SMILES [H+]
- (3E)-2-oxohex-3-enedioate (MNXM739652; chebi:64908), C6H4O5, charge -2, SMILES O=C([O-])C/C=C/C(=O)C(=O)[O-]

The same reaction in each source database:
- MetaCyc: (3E)-2-oxohex-3-enedioate + H+ => (2Z)-2-hydroxypenta-2,4-dienoate + CO2

Names: 2-oxo-3-hexenedioate decarboxylase
EC numbers: 4.1.1.77 (2-oxo-3-hexenedioate decarboxylase)
Source identifiers: MetaCyc 4.1.1.77-RXN
MetaNetX MNXR197419
